erythritol kinase (D-erythritol 1-phosphate-forming)
Rhea reaction RHEA:49624

Enzyme classification: EC 2.7.1.215, erythritol kinase (D-erythritol 1-phosphate-forming)
Equation: erythritol + ATP = D-erythritol 1-phosphate + ADP + H(+)
Left side:
- erythritol: CHEBI:17113; formula C4H10O4, charge 0; SMILES OC[C@@H](O)[C@@H](O)CO
- ATP [ATP(4−)]: CHEBI:30616; formula C10H12N5O13P3, charge -4; SMILES Nc1ncnc2c1ncn2[C@@H]1O[C@H](COP(=O)([O-])OP(=O)([O-])OP(=O)([O-])[O-])[C@@H](O)[C@H]1O
Right side:
- D-erythritol 1-phosphate [D-erythritol 1-phosphate(2−)]: CHEBI:131849; formula C4H9O7P, charge -2; SMILES O=P([O-])([O-])OC[C@H](O)[C@H](O)CO
- ADP [ADP(3−)]: CHEBI:456216; formula C10H12N5O10P2, charge -3; SMILES Nc1ncnc2c1ncn2[C@@H]1O[C@H](COP(=O)([O-])OP(=O)([O-])[O-])[C@@H](O)[C@H]1O
- H(+) [hydron]: CHEBI:15378; formula H, charge 1; SMILES [H+]
Reaction SMILES (left to right): OC[C@@H](O)[C@@H](O)CO.NC1=NC=NC2=C1N=CN2[C@@H]1O[C@H](COP(=O)([O-])OP(=O)([O-])OP(=O)([O-])[O-])[C@@H](O)[C@H]1O>>O=P([O-])([O-])OC[C@H](O)[C@H](O)CO.NC1=NC=NC2=C1N=CN2[C@@H]1O[C@H](COP(=O)([O-])OP(=O)([O-])[O-])[C@@H](O)[C@H]1O.[H+]
Status: approved, chemically balanced.
Cross-references: MetaCyc RXN-17770

Enzymes curated in Swiss-Prot (1 proteins, 1 organisms):
- Brucella abortus (strain 2308): eryA, Erythritol kinase (Q2YIQ1; experimental; PMID:12639570)

Literature: PMID:12639570, PMID:163226
